Pathway figure: Nutrient Signaling to mTOR and Cell Growth
Paper: Nutrient Signaling to mTOR and Cell Growth. Jenna L. Jewell, et al. Trends Biochem Sci. ;38(5):233-242. PMC3634910, F3
Possible Homo sapiens genes, matched automatically to the figure's text: TSC2, TBC1D7, TSC1, RHEB
Possible Mus musculus genes, matched automatically to the figure's text: Tsc2, Tbc1d7, Tsc1, Rheb

Caption: Amino acids (AAs), depicted as pink circles, may be sensed A) extracellularly, B) intracellularly, from within the C) lysosome, or through a combination. In addition, the specific AA sensed to promote mTORC1 activation is still not clear. For example, mTORC1 can sense 1) leucine through leucyl-tRNA synthetase (LeuRS) and 2) glutamine levels. Glutaminolysis results in mTORC1 activation, whereas glutamine synthesis seems to inhibit mTORC1 (). In response to AAs, an active RagA/BGTP-RagC/DGDP physically interacts with regulatory-associated protein of mTOR (Raptor) and recruits mTORC1 to the lysosome to promote its activation by Rheb, another GTPase. Recently, TSC2 has also been reported to localize at the lysosome (TSC1 and TBC1D7 have not yet been identified to reside at the lysosome, denoted by ?). The mTORC1 interaction with Rag A/BGTP-Rag C/DGDP is anchored to the lysosome by a complex called the Ragulator. The Ragulator also serves as a guanine exchange factor (GEF) for Rag A/BGTP, promoting mTORC1 activation. Moreover, the v-ATPase has been observed to be upstream of the Ragulator in AA sensing to mTORC1. The v-ATPase senses AA from within the lysosomal lumen, through an “inside-out” type of mechanism. How AAs accumulate inside the lysosome and what transporter(s) are involved in this are still unknown, denoted by ?. Growth factors, through the PI3K-AKT-TSC pathway, activate Rheb (RhebGTP) so that it can turn on the kinase activity of mTORC1, whereas AAs through the Rags localize mTORC1 in close proximately to Rheb at the lysosome. RTK denotes receptor tyrosine kinase.
